Nucleotide biosynthesis
Human Cytomegalovirus Can Procure Deoxyribonucleotides for Viral DNA Replication in the Absence of Retinoblastoma Protein Phosphorylation. Chad V. Kuny, et al. J Virol. 2016 Oct 1;90(19):8634-8643. PMC5021408, F1

Nucleotide biosynthesis. The black text and arrows denote the de novo pathway of nucleotide synthesis, and the red text and arrows denote the salvage pathway of nucleotide synthesis. The black and red boxes show that the indicated metabolites can be derived from both the de novo and salvage pathways. The involvement of HCMV in these processes is denoted by blue text and arrows. dNDPs, deoxyribonucleotide diphosphates.
